A compound

[Properties]
* Formula: C17H12O7
* Exact mass: 328.0583
* Mol weight: 328.27

[Reactions]
* Aflatoxin B1 + Oxygen + NADPH + H+ <=> this compound + H2O + NADP+ (R09404, EC 1.14.14.1, 1.14.14.-)

[Pathways]
* Metabolism of xenobiotics by cytochrome P450 (map00980)

[Classification]
* Lipids > PK  Polyketides > PK10 Aflatoxins and related substances

The compound described above: Aflatoxin Q1
KEGG compound C19585

[Cross-references]
* CAS: 52819-96-2
* PubChem: 124490257
* KNApSAcK: C00023624
